POLR1A: innate immunity interactions
Curated in InnateDB. Organism: Homo sapiens.

RNF2 interacts with POLR1A (physical association). anti bait coimmunoprecipitation, epithelial cell, prostate gland, PMID 24457600; affinity chromatography technology, PMID 24457600